MNXR188867: reaction in the MetaNetX namespace

Reaction: CMP (MNXM1103302) + a ganglioside GM1b (d18:1(4E)) (MNXM1104486) = CMP-N-acetyl-beta-neuraminate (MNXM1103953) + a ganglioside GA1 (d18:1(4E)) (MNXM1104127)
Not balanced or not checked.
Compounds:
- CMP (MNXM1103302; chebi:60377), C9H12N3O8P, charge -2, SMILES NC1=NC(=O)N([C@@H]2O[C@H](COP(=O)([O-])[O-])[C@@H](O)[C@H]2O)C=C1
- a ganglioside GM1b (d18:1(4E)) (MNXM1104486; chebi:78568), C56H95N3O31*, charge -1, SMILES [*]C(=O)N[C@@H](CO[C@@H]1O[C@H](CO)[C@@H](O[C@@H]2O[C@H](CO)[C@H](O[C@@H]3O[C@H](CO)[C@H](O)[C@H](O[C@@H]4O[C@H](CO)[C@H](O)[C@H](O[C@]5(C(=O)[O-])C[C@H](O)[C@@H](NC(C)=O)[C@H]([C@H](O)[C@H](O)CO)O5)[C@H]4O)[C@H]3NC(C)=O)[C@H](O)[C@H]2O)[C@H](O)[C@H]1O)[C@H](O)/C=C/CCCCCCCCCCCCC
- CMP-N-acetyl-beta-neuraminate (MNXM1103953; chebi:57812), C20H29N4O16P, charge -2, SMILES CC(=O)N[C@H]1[C@H]([C@H](O)[C@H](O)CO)O[C@](OP(=O)([O-])OC[C@H]2O[C@@H](N3C=CC(N)=NC3=O)[C@H](O)[C@@H]2O)(C(=O)[O-])C[C@@H]1O
- a ganglioside GA1 (d18:1(4E)) (MNXM1104127; chebi:27938), C45H79N2O23*, charge 0, SMILES [*]C(=O)N[C@@H](CO[C@@H]1O[C@H](CO)[C@@H](O[C@@H]2O[C@H](CO)[C@H](O[C@@H]3O[C@H](CO)[C@H](O)[C@H](O[C@@H]4O[C@H](CO)[C@H](O)[C@H](O)[C@H]4O)[C@H]3NC(C)=O)[C@H](O)[C@H]2O)[C@H](O)[C@H]1O)[C@H](O)/C=C/CCCCCCCCCCCCC

The same reaction in each source database:
- Rhea 47560: a ganglioside GA1 (d18:1(4E)) + CMP-N-acetyl-beta-neuraminate = a ganglioside GM1b (d18:1(4E)) + CMP + H(+)
